Organism: Proteus mirabilis (strain HI4320)

Sub-pathway: dUMP from dCTP (dUTP route)
Step 1 of 2: dCTP deaminase, gene dcd (PMI0650), UniProt B4ESY9, EC 3.5.4.13
  dCTP + H2O + H(+) = dUTP + NH4(+) [RHEA:22680]
  Evidence for the pathway: by sequence model
Step 2 of 2: Deoxyuridine 5'-triphosphate nucleotidohydrolase, gene dut (PMI3154), UniProt B4F0W6, EC 3.6.1.23
  dUTP + H2O = dUMP + diphosphate + H(+) [RHEA:10248]
  Cofactors: Mg(2+)
  Function: This enzyme is involved in nucleotide metabolism: it produces dUMP, the immediate precursor of thymidine nucleotides and it decreases the intracellular concentration of dUTP so that uracil cannot be incorporated into DNA.
  Evidence for the pathway: by sequence model

Pathway: dUMP biosynthesis (pyrimidine metabolism) in Proteus mirabilis (strain HI4320).
